SSX7 (Homo sapiens): relations recorded in Comparative Toxicogenomics Database

SSX7 is affected by benzo[a]pyrene [PMID 27901495].